Published model iAN840m: genome-scale metabolic model of an organism that the file does not name

The model has 1129 reactions, 924 metabolites and 840 genes. Metabolites by compartment: cytosol 810, extra_organism 114.
The model file names no subsystems; reactions are grouped by the subsystem or pathway that their identifiers have in BiGG, VMH, KEGG or MetaCyc, so a group may be only a fragment of its pathway.

Subsystems (reactions, genes):
- Reactions with no subsystem: 315, 232
- Exchange and demand reactions: 114, 0
- Cofactor and Prosthetic Group Biosynthesis: 99, 93
- Transport: 78, 156
- Nucleotide Salvage Pathway: 78, 36
- Alternate Carbon Metabolism: 74, 70
- Transport, extracellular: 55, 49
- Arginine and proline metabolism: 32, 29
- Cell Envelope Biosynthesis: 31, 25
- Oxidative Phosphorylation: 25, 51
- Purine and Pyrimidine Biosynthesis: 23, 21
- Lipopolysaccharide Biosynthesis / Recycling: 19, 16
- Tyrosine, Tryptophan, and Phenylalanine Metabolism: 18, 22
- Glycolysis / Gluconeogenesis: 14, 21
- Valine, leucine, and isoleucine metabolism: 13, 15
- Membrane Lipid Metabolism: 12, 9
- Threonine and Lysine Metabolism: 12, 14
- Citric Acid Cycle: 10, 18
- Pentose phosphate pathway: 10, 13
- Histidine metabolism: 9, 8
- Pyruvate metabolism: 7, 6
- Alanine and Aspartate Metabolism: 7, 8
- Anaplerotic Reactions: 7, 7
- Methionine Metabolism: 6, 7
- Folate Metabolism: 6, 6
- Cysteine Metabolism: 5, 9
- Glutamate metabolism: 5, 7
- Glycerophospholipid metabolism: 5, 2
- Glycine and Serine Metabolism: 5, 8
- ATP-driven transport: 3, 19
- Fatty Acid Metabolism: 3, 7
- Methylglyoxal Metabolism: 3, 3
- ROS Detoxification: 2, 5
- Glycine, serine, alanine, and threonine metabolism: 2, 2
- Alternate Carbon: 1, 1
- ARG transport: 1, 1
- Biomass and maintenance functions: 1, 1
- Glycine, serine and threonine metabolism: 1, 1
- Alternate Carbon and Nitrogen source, Amines and Polyamines Metabolism: 1, 1
- Vitamin B12 metabolism: 1, 1
- Sulfite metabolism: 1, 1
- Heme synthesis: 1, 1
- Galactose metabolism: 1, 2
- Glyoxylate Metabolism: 1, 1
- Butanoate metabolism: 1, 2
- Ubiquinone and other terpenoid-quinone biosynthesis: 1, 1
- Polyprenyl Metabolism: 1, 1
- Oxidoreduction of electron transfer metabolites: 1, 14
- Vitamin B6 metabolism: 1, 1
- Purine synthesis: 1, 1
- Fructose and mannose metabolism: 1, 1
- Selenoamino acid metabolism: 1, 1
- SUCC transport: 1, 3
- FUM transport: 1, 1
- Amino acids and related molecules: 1, 2
- Glyoxylate and dicarboxylate metabolism: 1, 1

Biomass reaction Biomass composition of organism: 0.05 5 Methyltetrahydrofolate + 5e-05 Acetyl CoA + 0.931 L Alanine + 0.001 AMP_C10H12N5O7P + 0.25 L Arginine + 0.26 L Asparagine + 0.32 L Aspartate + 45.732 ATP_C10H12N5O13P3 + 0.0028 Cardiolipin_C73H136O17P2 + 6e-06 Coenzyme A + 0.126 CTP_C9H12N3O14P3 + 0.073 L Cysteine + 0.0247 dATP_C10H12N5O12P3 + 0.0254 dCTP_C9H12N3O13P3 + 0.0254 dGTP_C10H12N5O13P3 + 0.0247 dTTP_C10H13N2O14P3 + 1e-05 Flavin adenine dinucleotide oxidized + 0.27 L Glutamine + 0.31 L Glutamate + 0.91 Glycine_C2H5NO2 + 0.154 glycogen_C6H10O5 + 0.203 GTP_C10H12N5O14P3 + 45.561 H2O_H2O + 0.12 L Histidine + 0.39 L Isoleucine + 0.69 L Leucine + 0.00243 lipopolysaccharide Yersinia pestis mammal + 0.00026 lipopolysaccharide Yersinia pestis flea b + 0.0021 lipopolysaccharide Yersinia pestis flea c + 0.0016 lipopolysaccharide Yersinia pestis flea d + 0.25 L Lysine + 0.14 L Methionine + 0.00215 Nicotinamide adenine dinucleotide + 5e-05 Nicotinamide adenine dinucleotide reduced + 0.00013 Nicotinamide adenine dinucleotide phosphate + 0.0004 Nicotinamide adenine dinucleotide phosphate reduced + 0.0617 Phosphatidylethanolamine_C37H72NO8P + 0.00311 Phosphatidylglycerol_C38H72O10P + 0.19 L Phenylalanine + 0.32 L Proline + 0.035 Putrescine_C4H14N2 + 0.52 L Serine + 0.007 Spermidine_C7H22N3 + 3e-06 Succinyl CoA + 0.38 L Threonine + 0.053 L Tryptophan + 0.13 L Tyrosine + 0.003 UDPglucose_C15H22N2O17P2 + 0.136 UTP_C9H11N2O15P3 + 0.5 L Valine => 45.561 ADP_C10H12N5O10P2 + 45.56 H_H + 45.563 Phosphate_HO4P + 0.7302 Diphosphate_HO7P2